Protein: ELF2 (E74 like ETS transcription factor 2)
Species: Homo sapiens
Database: PhosphoSitePlus regulatory sites
Protein type: DNA-binding; Transcription factor
UniProt: Q15723

Modified sites with a known effect (1):
- S107 phosphorylation: EALLHMEsPTCLRDS | domain Elf-1_N | function: protein stabilization | process: carcinogenesis, induced; cell motility, induced; cell growth, induced; transcription, induced | note: ELF2 phosphorylation regulates STK24P1 vasculogenic mimicry/ promotes the expression of VM formation-related proteins VEGFR2 and VE-cadherin at the transcriptional level | PMID 37406957
